Reaction: UDP (MNXM1102128) + H(+) (MNXM1) + Dolichyl D-xylosyl phosphate (MNXM735388) = dolichyl phosphate (MNXM1107957) + UDP-alpha-D-xylose (MNXM1363954)
Mass and charge balanced.

The same reaction in each source database:
- KEGG: UDP-D-xylose + Dolichyl phosphate <=> UDP + Dolichyl D-xylosyl phosphate

Names: UDP-D-xylose:dolichyl-phosphate D-xylosyltrtansferase; dolichyl-phosphate D-xylosyltransferase
EC numbers: 2.4.2.32 (dolichyl-phosphate D-xylosyltransferase)
Source identifiers: KEGG R01472
MetaNetX MNXR147328
